Organism: Homo sapiens

Ligands in cell-cell communication lists:
- POMC (Pro-opiomelanocortin): listed by Baccin 2019 (via LIANA), CellChatDB (via LIANA), CellChatDB v2, CellPhoneDB (via LIANA), CellPhoneDB v5, CellTalkDB, Cellinker (via LIANA), ConnectomeDB2025, EMBRACE (via LIANA), Guide to Pharmacology (via LIANA), HPMR (via LIANA), LIANA consensus, LRdb, NicheNet v1, NicheNet v2, OmniPath ligrecextra, Pavlicev 2017, Qiao 2014, Ramilowski 2015, connectomeDB2020, iTALK; MELANOCORTIN signalling; secreted signaling; KEGG: hsa04080; Signaling by Proopiomelanocortin; ligand-receptor; secreted ligand; literature supported; stimulation; PMID 26198319, 32196115, 32103204, 11785979, 7774675, 12007532, 11606131, 8185570, 20371771, 9058374
- AGRP (Agouti-related protein): listed by Baccin 2019 (via LIANA), CellPhoneDB (via LIANA), CellPhoneDB v5, CellTalkDB, Cellinker (via LIANA), ConnectomeDB2025, EMBRACE (via LIANA), Guide to Pharmacology (via LIANA), LIANA consensus, LRdb, NicheNet v1, NicheNet v2, OmniPath ligrecextra, Pavlicev 2017, Ramilowski 2015, connectomeDB2020, iTALK; Signaling by Agouti-related protein; ligand-receptor; inhibitory; secreted ligand; literature supported; inhibition; PMID 9892020, 20371771
- ASIP (Agouti-signaling protein): listed by Baccin 2019 (via LIANA), CellTalkDB, Cellinker (via LIANA), ConnectomeDB2025, EMBRACE (via LIANA), LIANA consensus, LRdb, NicheNet v1, NicheNet v2, OmniPath ligrecextra, Pavlicev 2017, Ramilowski 2015, connectomeDB2020, iTALK; secreted ligand; literature supported; inhibition; PMID 9058374, 20371771
- (-)-Morphine: listed by MetaLinksDB; metabolite binding; score 436
- 2-Arachidonyl Glycerol ether: listed by MetaLinksDB; metabolite binding; score 205
- ADCYAP1 (Pituitary adenylate cyclase-activating polypeptide): listed by NicheNet v1; predicted
- ADM (Pro-adrenomedullin): listed by NicheNet v1; predicted
- ADM2 (Protein ADM2): listed by NicheNet v1; predicted
- AVP (Vasopressin-neurophysin 2-copeptin): listed by NicheNet v1; predicted
- Acetaldehyde: listed by MetaLinksDB; metabolite binding; score 322
- Adenosine: listed by MetaLinksDB; metabolite binding; score 927
- Alfentanil: listed by MetaLinksDB; metabolite binding; score 273
- Amitriptyline: listed by MetaLinksDB; metabolite binding; score 286
- Amoxapine: listed by MetaLinksDB; metabolite binding; score 214
- Amphetamine: listed by MetaLinksDB; metabolite binding; score 275
- Anandamide: listed by MetaLinksDB; metabolite binding; score 211
- CALCA (Calcitonin gene-related peptide 1): listed by NicheNet v1; predicted
- CALCB (Calcitonin gene-related peptide 2): listed by NicheNet v1; predicted
- CGA (Glycoprotein hormones alpha chain): listed by NicheNet v1; predicted
- CRH (Corticotropin-releasing hormone): listed by NicheNet v1; predicted
- Carvedilol: listed by MetaLinksDB; metabolite binding; score 274
- Chlorpromazine: listed by MetaLinksDB; metabolite binding; score 324
- Ciprofloxacin: listed by MetaLinksDB; metabolite binding; score 282
- Clenbuterol: listed by MetaLinksDB; metabolite binding; score 276
- Cyclohexylamine: listed by MetaLinksDB; metabolite binding; score 359
- D-Mannose: listed by MetaLinksDB; metabolite binding; score 322
- Desipramine: listed by MetaLinksDB; metabolite binding; score 280
- Dopamine: listed by MetaLinksDB; metabolite binding; score 925
- FSHB (Follitropin subunit beta): listed by NicheNet v1; predicted
- GCG (Pro-glucagon): listed by NicheNet v1; predicted
- GHRH (Somatoliberin): listed by NicheNet v1; predicted
- GIP (Gastric inhibitory polypeptide): listed by NicheNet v1; predicted
- Glycine: listed by MetaLinksDB; metabolite binding; score 283
- Histamine: listed by MetaLinksDB; metabolite binding; score 935; metabolite activation
- IAPP (Islet amyloid polypeptide): listed by NicheNet v1; predicted
- INSL3 (Insulin-like 3): listed by NicheNet v1; predicted
- LHB (Lutropin subunit beta): listed by NicheNet v1; predicted
- NPS (Neuropeptide S): listed by NicheNet v1; predicted
- Norepinephrine: listed by MetaLinksDB; metabolite binding; score 922
- Nortriptyline: listed by MetaLinksDB; metabolite binding; score 286
- Oxymetazoline: listed by MetaLinksDB; metabolite binding; score 270
- PA(16:0/16:0): listed by MetaLinksDB; metabolite binding; score 322
- PE(16:0/16:0): listed by MetaLinksDB; metabolite binding; score 322
- PTH (Parathyroid hormone): listed by NicheNet v1; predicted
- PTH2 (Tuberoinfundibular peptide of 39 residues): listed by NicheNet v1; predicted
- PTHLH (Parathyroid hormone-related protein): listed by NicheNet v1; predicted
- Palmitic acid: listed by MetaLinksDB; metabolite binding; score 467; metabolite activation
- Polyoxyethylene 40 monostearate: listed by MetaLinksDB; metabolite binding; score 287
- Prazosin: listed by MetaLinksDB; metabolite binding; score 366
- Prostaglandin E1: listed by MetaLinksDB; metabolite binding; score 271
- Prostaglandin E2: listed by MetaLinksDB; metabolite binding; score 928
- RLN1 (Prorelaxin H1): listed by NicheNet v1; predicted
- RLN2 (Prorelaxin H2): listed by NicheNet v1; predicted
- RLN3 (Relaxin-3): listed by NicheNet v1; predicted
- Retinal: listed by MetaLinksDB; metabolite binding; score 322
- SCT (Secretin): listed by NicheNet v1; predicted
- Serotonin: listed by MetaLinksDB; metabolite binding; score 928
- TSHB (Thyrotropin subunit beta): listed by NicheNet v1; predicted
- Tamsulosin: listed by MetaLinksDB; metabolite binding; score 325
- Thioproperazine: listed by MetaLinksDB; metabolite binding; score 275
- Thymidine: listed by MetaLinksDB; metabolite binding; score 205
- Trazodone: listed by MetaLinksDB; metabolite binding; score 209
- Trehalose: listed by MetaLinksDB; metabolite binding; score 322
- VIP (VIP peptides): listed by NicheNet v1; predicted
- Valsartan: listed by MetaLinksDB; metabolite binding; score 417; metabolite activation
- beta-Ionone: listed by MetaLinksDB; metabolite binding; score 322

Receptor: MC5R
Protein name: Melanocortin receptor 5